Possible Homo sapiens genes, matched automatically to the figure's text: FBXO3, RASA1, PRKG1, ENO2, ENO3, ENO1, ENO4, FLVCR1, NF2

Caption: Mutations in the Central Carbon Metabolic Pathway of MAF and MTB. Genes with a red colour code have harmful mutations in MAF lineages, indicated next to the gene. Genes with a blue colour code have harmful mutations in MTB lineages, while genes in purple have harmful mutations in the same gene in MAF and MTB lineages.
Paper: Comparative genomics shows differences in the electron transport and carbon metabolic pathways of Mycobacterium africanum relative to Mycobacterium tuberculosis and suggests an adaptation to low oxygen tension. Boatema Ofori-Anyinam, et al. Tuberculosis (Edinb). 2020 Jan;120:101899. PMC7049902, F3
Pathway figure: Mutations in the Central Carbon Metabolic Pathway of MAF and MTB
